Mammalian Cell Cycle 2006 (SBML model, repository sybila/bn-ck-analysis)

Publication: PMID 16873462

Motivation: To understand the behaviour of complex biological regulatory networks, a proper integration of molecular data into a full-fledge formal dynamical model is ultimately required. As most available data on regulatory interactions are qualitative, logical modelling offers an interesting framework to delineate the main dynamical properties of the underlying networks. Results: Transposing a generic model of the core network controlling the mammalian cell cycle into the logical framework, we compare different strategies to explore its dynamical properties. In particular, we assess the respective advantages and limits of synchronous versus asynchronous updating assumptions to delineate the asymptotical behaviour of regulatory networks. Furthermore, we propose several intermediate strategies to optimize the computation of asymptotical properties depending on available knowledge. Availability: The mammalian cell cycle model is available in a dedicated XML format (GINML) on our website, along with our logical simulation software GINsim (http://gin.univ-mrs.fr/GINsim). Higher resolution state transitions graphs are also found on this web site (Model Repository page).

Compartments: cytosol

Species
- CycB: symbol S_1; initial 0; levels 0-1
- p27: symbol S_2; initial 0; levels 0-1. cyclin-dependent kinase inhibitor 2B (CDKN2B) UniProt Accession ID: P42772 cyclin-dependent kinase inhibitor 1A (CDKN1A) UniProt Accession ID: Q6FI05 cyclin-dependent kinase inhibitor 1B (CDKN1B) UniProt
- UbcH10: symbol S_3; initial 0; levels 0-1. E2 ubiquitin conjugating enzyme UbcH10
- Cdh1: symbol S_4; initial 0; levels 0-1. PC/C activator protein CDH1 (Saccharomyces cerevisiae) UniProt ID: P53197
- CycD: symbol S_5; initial 0; levels 0-1. CycD here stands for the whole cdk4/6-Cyclin D complex.
- CycE: symbol S_6; initial 0; levels 0-1. cdk2/Cyclin E (in mammals)
- E2F: symbol S_7; initial 0; levels 0-1
- CycA: symbol S_8; initial 0; levels 0-1. cdk2/Cyclin A
- Cdc20: symbol S_9; initial 0; levels 0-1. APC/C activator protein CDC20 (Saccharomyces cerevisiae)
- Rb: symbol S_10; initial 0; levels 0-1. Retinoblastoma 1 UniProt ID: P06400 Gene Name: RB1 Gene ID: 5925

Logical rules
- CycB: level 1 if not (S_4 = 1 or S_9 = 1); otherwise 0
   inputs: Cdh1 (inhibits), Cdc20 (inhibits)
   CycB is active in absence of its negative regulators: Cdc20 and Cdh1 [1].
- p27: level 1 if S_2 = 1 and not (S_8 = 1 and S_6 = 1 or S_1 = 1 or S_5 = 1) or not (S_6 = 1 or S_5 = 1 or S_1 = 1 or S_2 = 1 or S_8 = 1); otherwise 0
   inputs: CycE (activates), CycD (inhibits), CycB (inhibits), p27 (activates), CycA (inhibits)
   p27 is active in the absence of the cyclins; when p27 is already present, it blocks the action of CycE or CycA (but not both of them) by sequestration (Coqueret, 2003).
- UbcH10: level 1 if S_8 = 1 and not (S_4 = 1) or S_3 = 1 and (S_4 = 1 and (S_1 = 1 or S_9 = 1 or S_8 = 1) or not (S_4 = 1)) or S_9 = 1 and not (S_4 = 1) or S_1 = 1 and not (S_4 = 1) or not (S_4 = 1 or S_1 = 1 or S_3 = 1 or S_9 = 1 or S_8 = 1); otherwise 0
   inputs: Cdh1 (dual effect), CycB (activates), UbcH10 (activates), Cdc20 (activates), CycA (activates)
   Ubc has one negative regulator: Cdh1. This negative regulator can be overcome if Ubc is already active and one of its substrates, either Cdc20, CycA or CycB are active [1].
- Cdh1: level 1 if S_2 = 1 and not (S_1 = 1) or S_9 = 1 or not (S_1 = 1 or S_2 = 1 or S_9 = 1 or S_8 = 1); otherwise 0
   inputs: CycB (inhibits), p27 (activates), Cdc20 (activates), CycA (inhibits)
   The activity of Cdh1 requires the absence of CycB and CycA, which inhibit it by phosphorylation (Harper et al., 2002); Cdc20 further activates Cdh1. (Novak and Tyson,
- CycD: level 1 if S_5 = 1; otherwise 0
   inputs: CycD (activates)
   CycD activates itself and is in a constant "on" state in this model [1].
- CycE: level 1 if S_7 = 1 and not (S_10 = 1); otherwise 0
   inputs: E2F (activates), Rb (inhibits)
   CycE is activated by E2F and not Rb [1].
- E2F: level 1 if S_2 = 1 and not (S_10 = 1 or S_1 = 1) or not (S_10 = 1 or S_1 = 1 or S_2 = 1 or S_8 = 1); otherwise 0
   inputs: Rb (inhibits), CycB (inhibits), p27 (activates), CycA (inhibits)
   Rb, CycA and CycB are all negative regulators. p27 is a positive regulator and is dominant over CycA [1].
- CycA: level 1 if S_7 = 1 and not (S_9 = 1 or S_10 = 1 or S_4 = 1 and S_3 = 1) or S_8 = 1 and not (S_9 = 1 or S_10 = 1 or S_4 = 1 and S_3 = 1); otherwise 0
   inputs: E2F (activates), Rb (inhibits), Cdh1 (inhibits), Cdc20 (inhibits), UbcH10 (activates), CycA (activates)
   CycA is activated by itself, CycA, or E2F in the absence of its negative inhibitors. CycA's negative inhibitors are dominant over all positive regulators and are Cdc20, Rb, and a complex formed by Cdh1 and Ubc [1].
- Cdc20: level 1 if S_1 = 1; otherwise 0
   inputs: CycB (activates)
   CycB activates Cdc20
- Rb: level 1 if S_2 = 1 and not (S_5 = 1 or S_1 = 1) or not (S_6 = 1 or S_5 = 1 or S_1 = 1 or S_2 = 1 or S_8 = 1); otherwise 0
   inputs: CycE (inhibits), CycD (inhibits), CycB (inhibits), p27 (activates), CycA (inhibits)
   Rb can be activated by two system conditions: when none of the cyclin's (A, B, D & E) are active, or when p27 is active and not cyclin D or cyclin B. Cyclin D and cyclin B are dominant negative regulators over the positive regulator of p27 [1].